Reaction: an aralkylamine (MNXM1363611) + acetate (MNXM26) = an N-acetylarylamine (MNXM735448) + H2O (WATER)
Not balanced or not checked.
Compounds:
- an aralkylamine (MNXM1363611; chebi:88332), CH5N*, charge 1, SMILES [*]C[NH3+]
- acetate (MNXM26; chebi:30089), C2H3O2, charge -1, SMILES CC(=O)[O-]
- an N-acetylarylamine (MNXM735448; chebi:13790), C2H4NO*, charge 0, SMILES [*]NC(C)=O
- H2O (WATER; mnx:WATER), H2O, charge 0, SMILES [H]O[H]

The same reaction in each source database:
- Rhea: an N-acetylarylalkylamine + H2O = an aralkylamine + acetate

Names: arylalkyl acylamidase
EC numbers: 3.5.1.76 (arylalkyl acylamidase)
Source identifiers: Rhea 10352
MetaNetX MNXR165402
